CTP biosynthesis via salvage pathway in Bacillus thuringiensis (strain Al Hakam)

Class: Pyrimidine metabolism

Sub-pathway: CTP from cytidine
Step 1 of 3: Uridine kinase, gene udk (BALH_3965), UniProt A0RIZ3, EC 2.7.1.48
  uridine + ATP = UMP + ADP + H(+) [RHEA:16825]
  cytidine + ATP = CMP + ADP + H(+) [RHEA:24674]
  Location: Cytoplasm
  Evidence for the pathway: by sequence model
